17alpha-hydroxyprogesterone + reduced [NADPH--hemoprotein reductase] + O2 = 16alpha,17alpha-dihydroxyprogesterone + oxidized [NADPH--hemoprotein reductase] + H2O + H(+)
Rhea reaction RHEA:53216

Left side:
- 17alpha-hydroxyprogesterone [17α-hydroxyprogesterone]: CHEBI:17252; formula C21H30O3, charge 0; SMILES CC(=O)[C@@]1(O)CC[C@H]2[C@@H]3CCC4=CC(=O)CC[C@]4(C)[C@H]3CC[C@@]21C
- reduced [NADPH--hemoprotein reductase]: GENERIC:11964; reactive part FMNH2 (CHEBI:57618)
- O2 [dioxygen]: CHEBI:15379; formula O2, charge 0; SMILES O=O
Right side:
- 16alpha,17alpha-dihydroxyprogesterone [algestone]: CHEBI:763; formula C21H30O4, charge 0; SMILES CC(=O)[C@@]1(O)[C@H](O)C[C@H]2[C@@H]3CCC4=CC(=O)CC[C@]4(C)[C@H]3CC[C@@]21C
- oxidized [NADPH--hemoprotein reductase]: GENERIC:11965; reactive part FMN (CHEBI:58210)
- H2O [water]: CHEBI:15377; formula H2O, charge 0; SMILES O
- H(+) [hydron]: CHEBI:15378; formula H, charge 1; SMILES [H+]
Reaction SMILES (left to right): [H][C@@]12CCC3=CC(=O)CC[C@]3(C)[C@@]1([H])CC[C@@]1(C)[C@@]2([H])CC[C@]1(O)C(C)=O.CC1=C(C)C=C2C(=C1)NC1=C(NC(=O)NC1=O)N2C[C@H](O)[C@H](O)[C@H](O)COP(=O)([O-])[O-].O=O>>[H][C@@]12CCC3=CC(=O)CC[C@]3(C)[C@@]1([H])CC[C@@]1(C)[C@@]2([H])C[C@@H](O)[C@]1(O)C(C)=O.CC1=C(C)C=C2C(=C1)/N=C1/C(=O)[N-]C(=O)N=C1N2C[C@H](O)[C@H](O)[C@H](O)COP(=O)([O-])[O-].[H]O[H].[H+]
Status: approved, chemically balanced.

Enzymes curated in Swiss-Prot (17 proteins, 17 organisms):
- Homo sapiens (Human): CYP17A1, Steroid 17-alpha-hydroxylase/17,20 lyase (P05093; physiological direction left-to-right; experimental; PMID:27339894)
- Bison bison (American bison) (Bos bison): CYP17A1, Steroid 17-alpha-hydroxylase/17,20 lyase (Q9GMC7; physiological direction left-to-right; by similarity)
- Bos taurus (Bovine): CYP17A1, Steroid 17-alpha-hydroxylase/17,20 lyase (P05185; physiological direction left-to-right; by similarity)
- Capra hircus (Goat): CYP17A1, Steroid 17-alpha-hydroxylase/17,20 lyase (Q9N0U7; physiological direction left-to-right; by similarity)
- Cavia porcellus (Guinea pig): CYP17A1, Steroid 17-alpha-hydroxylase/17,20 lyase (Q64410; physiological direction left-to-right; by similarity)
- Equus caballus (Horse): CYP17A1, Steroid 17-alpha-hydroxylase/17,20 lyase (Q95328; physiological direction left-to-right; by similarity)
- Felis catus (Cat) (Felis silvestris catus): CYP17A1, Steroid 17-alpha-hydroxylase/17,20 lyase (Q9GMC8; physiological direction left-to-right; by similarity)
- Macaca fascicularis (Crab-eating macaque) (Cynomolgus monkey): CYP17A1, Steroid 17-alpha-hydroxylase/17,20 lyase (Q2XVA1; physiological direction left-to-right; by similarity)
- Macaca mulatta (Rhesus macaque): CYP17A1, Steroid 17-alpha-hydroxylase/17,20 lyase (Q8HYM9; physiological direction left-to-right; by similarity)
- Mesocricetus auratus (Golden hamster): CYP17A1, Steroid 17-alpha-hydroxylase/17,20 lyase (P70687; physiological direction left-to-right; by similarity)
- Mus musculus (Mouse): Cyp17a1, Steroid 17-alpha-hydroxylase/17,20 lyase (P27786; physiological direction left-to-right; by similarity)
- Ovis aries (Sheep): CYP17A1, Steroid 17-alpha-hydroxylase/17,20 lyase (Q29497; physiological direction left-to-right; by similarity)
- Pan troglodytes (Chimpanzee): CYP17A1, Steroid 17-alpha-hydroxylase/17,20 lyase (Q8HYN1; physiological direction left-to-right; by similarity)
- Papio cynocephalus (Yellow baboon): CYP17A1, Steroid 17-alpha-hydroxylase/17,20 lyase (Q8HYN0; physiological direction left-to-right; by similarity)
- Peromyscus leucopus (White-footed mouse): Cyp17a1, Steroid 17-alpha-hydroxylase/17,20 lyase (Q91Z85; physiological direction left-to-right; by similarity)
- Rattus norvegicus (Rat): Cyp17a1, Steroid 17-alpha-hydroxylase/17,20 lyase (P11715; physiological direction left-to-right; by similarity)
- Sus scrofa (Pig): CYP17A1, Steroid 17-alpha-hydroxylase/17,20 lyase (P19100; physiological direction left-to-right; by similarity)

Literature: PMID:27339894
